Pathway: purine nucleotide biosynthesis
Organism: Escherichia coli O17:K52:H18 (strain UMN026 / ExPEC)

Class: Purine metabolism

Regulator: HTH-type transcriptional repressor PurR, gene purR (ECUMN_1948), UniProt B7NBB1
  Function: Is the main repressor of the genes involved in the de novo synthesis of purine nucleotides, regulating purB, purC, purEK, purF, purHD, purL, purMN and guaBA expression. PurR is allosterically activated to bind its cognate DNA by binding the purine corepressors, hypoxanthine or guanine, thereby effecting transcription repression.
